Pathway figure: The hypothetical metabolism of a kleptoplast foraminifera
Paper: Metabolic Adaptations of Benthic Forams: Foraminiferal Species Adaptations to Intertidal Mudflat Assessed by a Metabolic Approach. Julia Courtial, et al. J Eukaryot Microbiol. 2025 Nov 11;72(6). PMC12605782, F8

Caption: Schematic of the hypothetical metabolism of a kleptoplast foraminifera. The metabolic pathway enzymes indicated by full arrows were observed either in the genome or transcriptome of foraminifera in previous studies (Glöckner et al. 2014; Gomaa et al. 2021; Orsi et al. 2020; Powers et al. 2022). The metabolic pathways indicated in the kleptoplast correspond to those found in diatoms (Davis et al. 2017). Dotted arrows indicate potential metabolic pathways whose enzymes have not yet been identified in foraminifera and diatoms. Solid red arrows indicate reactions linked to photorespiration. Metabolites detected by our GC–MS analysis in Haynesina germanica are indicated in heavy font. TCA cycle, tricarboxylic acid cycle
